Regulon: ManR regulon
Species: Xanthomonas campestris pv. campestris str. ATCC 33913
Database: RegPrecise 3
Biological process: Mannosides utilization; Mannose utilization
Effector: Mannose
Regulator family: LacI
Regulator locus tag: XCC1507
Regulog: ManR - Xanthomonadales
Regulator type: Transcription factor
Regulation mode: repressor
Size: 7 genes in 3 operons
Method: comparative genomics reconstruction; positions are relative to the first gene's start codon

Regulated operons:
- omp(Man). Sites: GCATTAGAACGATCTAATCG at -231 (score 5.5); TCGTTGGATGGATACAAAGC at -118 (score 4.3). Genes: omp(Man) (XCC1892): Mannosides-regulated TonB-dependent outer membrane receptor.
- manR-manP-manK2-manI2. Site: TAATTGGATCGATCCAATCA at -132 (score 6.2). Genes: manR (XCC1507): Mannose utilization transcriptional regulator ManR, LacI family; manP (XCC1508): Predicted mannose transporter, GGP family; manK2 (XCC1509): Fructokinase in mannoside utilization gene cluster (EC 2.7.1.4); manI2 (XCC1510): D-mannose isomerase (EC 5.3.1.7).
- omp(Man)-2-mnnA. Site: GATTTGGATCGGTCCAAAGC at -92 (score 5.6). Genes: omp(Man)-2 (XCC4222): Mannosides-regulated TonB-dependent outer membrane receptor; mnnA (XCC4221): Alpha-1,2-mannosidase.
